Reaction: (3S)-3-amino-3-(3-chloro-4,5-dihydroxyphenyl)propanoyl-[SgcC2 peptidyl-carrier protein] (MNXM1091320) + FAD (MNXM1364149) + H2O (WATER) = (3S)-3-amino-3-(3-chloro-4-hydroxyphenyl)propanoyl-[SgcC2 peptidyl-carrier protein] (MNXM1091321) + FADH2 (MNXM1105762) + O2 (MNXM735438)
Not balanced or not checked.
Compounds:
- (3S)-3-amino-3-(3-chloro-4,5-dihydroxyphenyl)propanoyl-[SgcC2 peptidyl-carrier protein] (MNXM1091320; rheaG:9805)
- FAD (MNXM1364149; chebi:57692), C27H33N9O15P2, charge 0, SMILES CC1=CC2=C(C=C1C)N(C[C@H](O)[C@H](O)[C@H](O)COP(=O)(O)OP(=O)(O)OC[C@H]1O[C@@H](N3C=NC4=C3N=CN=C4N)[C@H](O)[C@@H]1O)C1=NC(=O)NC(=O)C1=N2
- H2O (WATER; mnx:WATER), H2O, charge 0, SMILES [H]O[H]
- (3S)-3-amino-3-(3-chloro-4-hydroxyphenyl)propanoyl-[SgcC2 peptidyl-carrier protein] (MNXM1091321; rheaG:9806)
- FADH2 (MNXM1105762; chebi:58307), C27H33N9O15P2, charge -2, SMILES CC1=CC2=C(C=C1C)N(C[C@H](O)[C@H](O)[C@H](O)COP(=O)([O-])OP(=O)([O-])OC[C@H]1O[C@@H](N3C=NC4=C3N=CN=C4N)[C@H](O)[C@@H]1O)C1=C(N2)C(=O)NC(=O)N1
- O2 (MNXM735438; chebi:15379), O2, charge 0, SMILES O=O

The same reaction in each source database:
- Rhea: (3S)-3-amino-3-(3-chloro-4-hydroxyphenyl)propanoyl-[SgcC2 peptidyl-carrier protein] + FADH2 + O2 = (3S)-3-amino-3-(3-chloro-4,5-dihydroxyphenyl)propanoyl-[SgcC2 peptidyl-carrier protein] + FAD + H2O + H(+)

Names: (3S)-3-amino-3-(3-chloro-4-hydroxyphenyl)propanoyl-[peptidyl-carrier protein SgcC2] monooxygenase
EC numbers: 1.14.14.15 ((3S)-3-amino-3-(3-chloro-4-hydroxyphenyl)propanoyl-[peptidyl-carrier protein SgcC2] monooxygenase)
Source identifiers: Rhea 41560
MetaNetX MNXR168020
